3-Chlorocatechol (cpd03336) in ModelSEED biochemistry

formula C6H5ClO2, charge 0, mass 144.0; SMILES Oc1cccc(Cl)c1O; InChIKey GQKDZDYQXPOXEM-UHFFFAOYSA-N

Synonyms: 3-chloro-1,2-benzenediol; 3-chlorobenzene-1,2-diol; 3-chloropyrocatechol

KEGG C05618; MetaCyc CPD-9151; ChEBI 27715

Formed in:
- NADPH + O2 + H+ + 2-Chlorophenol => H2O + NADP + 3-Chlorocatechol (rxn20873, EC 1.14.13.-)
- NADPH + O2 + H+ + 3-Chlorophenol => H2O + NADP + 3-Chlorocatechol (rxn20874, EC 1.14.13.-)
- NAD + 3-chloro-3,5-cyclohexadiene-l,2-diol-1-carboxylate => NADH + CO2 + 3-Chlorocatechol (rxn25902, EC 1.3.1.-)
- NADH + O2 + H+ + 2-Chloronitrobenzene => NAD + Nitrite + 3-Chlorocatechol (rxn42218)
- NADH + O2 + H+ + 1-Chloro-3-nitrobenzene => NAD + Nitrite + 3-Chlorocatechol (rxn43315)
Consumed in:
- O2 + 3-Chlorocatechol => 2 H+ + 2-Chloro-cis,cis-muconate (rxn04654, EC 1.13.11.1)
- NADH + H+ + 3-Chlorocatechol => NAD + 3-Chloro-cis-1,2-dihydroxycyclohexa-3,5-diene (rxn04672, EC 1.3.1.19)
- O2 + 3-Chlorocatechol => H+ + 3-Chloro-2-hydroxymuconic semialdehyde (rxn07618, EC 1.13.11.39)
- O2 + 3-Chlorocatechol => H+ + 5-chlorocarbonyl-2-hydroxy-penta-2,4-dienate (rxn20893)
- H2O + O2 + 3-Chlorocatechol => 3 H+ + Cl- + (2Z,4E)-2-hydroxyhexa-2,4-dienedioate (rxn58596)